Target: SLC35D1
Organism: Homo sapiens
Identifier: Q9NTN3
Protein name: Nucleotide sugar transporter SLC35D1

Regulation collected from pathway and interaction resources:
AR (Androgen receptor) regulates transcription of SLC35D1 [HTRIdb; PMID 20610535]
FOXP3 (Forkhead box protein P3) regulates transcription of SLC35D1 [HTRIdb; PMID 20554955]

Intercellular roles and location: intracellular, receptor, transmembrane